Ligand: Tetramethylpyrazine
Organism: Homo sapiens

Receptors in cell-cell communication lists:
CFTR (Cystic fibrosis transmembrane conductance regulator): listed by MetaLinksDB; metabolite activation; score 700